Left side:
- (2E)-octenoyl-CoA [trans-oct-2-enoyl-CoA(4−)]: CHEBI:62242; formula C29H44N7O17P3S, charge -4; SMILES CCCCC/C=C/C(=O)SCCNC(=O)CCNC(=O)[C@H](O)C(C)(C)COP(=O)([O-])OP(=O)([O-])OC[C@H]1O[C@@H](n2cnc3c(N)ncnc32)[C@H](O)[C@@H]1OP(=O)([O-])[O-]
- NADPH [NADPH(4−)]: CHEBI:57783; formula C21H26N7O17P3, charge -4; SMILES NC(=O)C1=CN([C@@H]2O[C@H](COP(=O)([O-])OP(=O)([O-])OC[C@H]3O[C@@H](n4cnc5c(N)ncnc54)[C@H](OP(=O)([O-])[O-])[C@@H]3O)[C@@H](O)[C@H]2O)C=CC1
- H(+) [hydron]: CHEBI:15378; formula H, charge 1; SMILES [H+]
Right side:
- octanoyl-CoA [octanoyl-CoA(4−)]: CHEBI:57386; formula C29H46N7O17P3S, charge -4; SMILES CCCCCCCC(=O)SCCNC(=O)CCNC(=O)[C@H](O)C(C)(C)COP(=O)([O-])OP(=O)([O-])OC[C@H]1O[C@@H](n2cnc3c(N)ncnc32)[C@H](O)[C@@H]1OP(=O)([O-])[O-]
- NADP(+) [NADP(3−)]: CHEBI:58349; formula C21H25N7O17P3, charge -3; SMILES NC(=O)c1ccc[n+]([C@@H]2O[C@H](COP(=O)([O-])OP(=O)([O-])OC[C@H]3O[C@@H](n4cnc5c(N)ncnc54)[C@H](OP(=O)([O-])[O-])[C@@H]3O)[C@@H](O)[C@H]2O)c1
Reaction SMILES (left to right): CCCCC/C=C/C(=O)SCCNC(=O)CCNC(=O)[C@H](O)C(C)(C)COP(=O)([O-])OP(=O)([O-])OC[C@H]1O[C@@H](N2C=NC3=C2N=CN=C3N)[C@H](O)[C@@H]1OP(=O)([O-])[O-].NC(=O)C1=CN([C@@H]2O[C@H](COP(=O)([O-])OP(=O)([O-])OC[C@H]3O[C@@H](N4C=NC5=C4N=CN=C5N)[C@H](OP(=O)([O-])[O-])[C@@H]3O)[C@@H](O)[C@H]2O)C=CC1.[H+]>>CCCCCCCC(=O)SCCNC(=O)CCNC(=O)[C@H](O)C(C)(C)COP(=O)([O-])OP(=O)([O-])OC[C@H]1O[C@@H](N2C=NC3=C2N=CN=C3N)[C@H](O)[C@@H]1OP(=O)([O-])[O-].NC(=O)C1=CC=C[N+]([C@@H]2O[C@H](COP(=O)([O-])OP(=O)([O-])OC[C@H]3O[C@@H](N4C=NC5=C4N=CN=C5N)[C@H](OP(=O)([O-])[O-])[C@@H]3O)[C@@H](O)[C@H]2O)=C1
Status: approved, chemically balanced.

Enzymes curated in Swiss-Prot (5 proteins, 5 organisms):
- Cavia porcellus (Guinea pig): PECR, Peroxisomal trans-2-enoyl-CoA reductase (Q9JIF5; physiological direction left-to-right; experimental; PMID:10811639)
- Homo sapiens (Human): PECR, Peroxisomal trans-2-enoyl-CoA reductase (Q9BY49; physiological direction left-to-right; by similarity)
- Mus musculus (Mouse): Pecr, Peroxisomal trans-2-enoyl-CoA reductase (Q99MZ7; physiological direction left-to-right; by similarity)
- Pongo abelii (Sumatran orangutan) (Pongo pygmaeus abelii): PECR, Peroxisomal trans-2-enoyl-CoA reductase (Q5RCH8; physiological direction left-to-right; by similarity)
- Rattus norvegicus (Rat): Pecr, Peroxisomal trans-2-enoyl-CoA reductase (Q9WVK3; physiological direction left-to-right; by similarity)

Literature: PMID:18479707, PMID:10811639

These participants make up RHEA:44952: (2E)-octenoyl-CoA + NADPH + H(+) = octanoyl-CoA + NADP(+)
Specific form of: a medium-chain (2E)-enoyl-CoA + NADPH + H(+) = a medium-chain 2,3-saturated fatty acyl-CoA + NADP(+) (RHEA:87667)
